A drug

[Properties]
Formula: K
Exact mass: 38.9637
Mol weight: 39.10

[Efficacy]
Supplement (this drug)

The drug described above: Potassium
KEGG drug D08403
Also called: Nabumeton A (TN)

[Comment]
Same as: C00238

[Cross-references]
CAS: 7440-09-7
PubChem: 96025089
PDB-CCD: K[PDBj]
NIKKAJI: J3.099F
